ModelSEED biochemistry: compounds

methanofuran e (cpd34227): formula C52H62N9O27, charge -7, mass 1245.106; SMILES [NH3+]Cc1cc(COc2ccc(CCNC(=O)CC[C@H](NC(=O)CC[C@H](NC(=O)CC[C@H](NC(=O)CC(NC(=O)CC(O)C(=O)N[C@@H](CCC(=O)N[C@@H](CCC(=O)N[C@@H](CCC(=O)[O-])C(=O)[O-])C(=O)[O-])C(=O)[O-])C(=O)[O-])C(=O)[O-])C(=O)[O-])C(=O)[O-])cc2)co1; InChIKey HFQKDPBEUXLNKZ-MDHBZMITSA-G; MetaCyc CPD-17182
(7-O-(6-0O-(4-O-(6-O-(4-O-(6-O-p-hydroxybenzoyl-beta-D-glucopyranosyl) oxybenzoyl)-beta-D-glucopyranosyl) oxybenzoyl)-beta-D-glucopyranosyl)-3-O-6-O-(alpha-L-rhamnopyranosyl)-beta-D-glucopyranosyl) delphinidin (cpd34228): formula C66H71O37, charge -1, mass 1457.273; SMILES C[C@H]1O[C@@H](OC[C@H]2O[C@@H](OC3=Cc4c(O)cc(O[C@@H]5O[C@H](COC(=O)c6ccc(O[C@@H]7O[C@H](COC(=O)c8ccc(O[C@@H]9O[C@H](COC([O-])=C%10C=CC(=O)C=C%10)[C@@H](O)[C@H](O)[C@H]9O)cc8)[C@@H](O)[C@H](O)[C@H]7O)cc6)[C@@H](O)[C@H](O)[C@H]5O)cc4OC3=C3CC(=O)C(=O)C(=O)C3)[C@H](O)[C@@H](O)[C@@H]2O)[C@@H](O)[C@@H](O)[C@@H]1O; InChIKey QZHWLPGUVOIMFZ-OORGICNMSA-M; synonyms campanin; MetaCyc CPD-16594
6-phenylhexanoate (cpd34230): formula C12H15O2, charge -1, mass 191.249; SMILES O=C([O-])CCCCCc1ccccc1; InChIKey JTXZPQIXIXYMDY-UHFFFAOYSA-M; MetaCyc CPD-20694
aldehydo-D-talose (cpd34231): formula C6H12O6, charge 0, mass 180.157; SMILES O=C[C@@H](O)[C@@H](O)[C@@H](O)[C@H](O)CO; InChIKey GZCGUPFRVQAUEE-KAZBKCHUSA-N; synonyms D-talose; MetaCyc CPD-15760, D-talose; reaction: D-Talose <=> aldehydo-D-talose (rxn43946)
1,5-dibromo-3-(2,4-dibromophenoxy)-2-methoxybenzene (cpd34232): formula C13H8Br4O2, charge 0, mass 515.821; SMILES COc1c(Br)cc(Br)cc1Oc1ccc(Br)cc1Br; InChIKey NVNCBGPDUILJTG-UHFFFAOYSA-N; synonyms 2MeO-BDE68; MetaCyc CPD-20561; reaction: S-Adenosyl-L-methionine + 2'-OH-BDE68 <=> S-Adenosyl-homocysteine + 1,5-dibromo-3-(2,4-dibromophenoxy)-2-methoxybenzene (rxn46030)
5-taurinomethyl-2-thiouridine (cpd34234): formula C12H19N3O8S2, charge 0, mass 396.409; SMILES O=c1[nH]c(=S)n([C@@H]2O[C@H](CO)[C@@H](O)[C@H]2O)cc1C[NH2+]CCS(=O)(=O)[O-]; InChIKey XMIFBEZRFMTGRL-TURQNECASA-N; synonyms taum5s2U; MetaCyc CPD-19980
(2S)-2-[[(2S)-2-acetamido-5-amino-5-oxopentanoyl]amino]pentanediamide (cpd34236): formula C12H21N5O5, charge 0, mass 315.328; SMILES CC(=O)N[C@@H](CCC(N)=O)C(=O)N[C@@H](CCC(N)=O)C(N)=O; InChIKey KLQXKYZBJWERSF-YUMQZZPRSA-N; synonyms N-acetyl-L-glutaminyl-L-glutamine amide; L-glutamamide, N2-acetyl-L-glutaminyl-; N-Ac-Gln-gln-amide; N2-acetyl-L-glutaminyl-L-glutamamide; NAGGN; MetaCyc CPD-14436; reaction: L-Glutamine + N-acetyl-L-glutaminyl-L-glutamine <=> L-Glutamate + (2S)-2-[[(2S)-2-acetamido-5-amino-5-oxopentanoyl]amino]pentanediamide (rxn47564)
3-methyl-3-(methylsulfanyl)butan-1-ol (cpd34238): formula C6H14OS, charge 0, mass 134.236; SMILES CSC(C)(C)CCO; InChIKey AQSMJMVQKRNPHD-UHFFFAOYSA-N; synonyms 3-methyl-3-methylthio-1-butanol; MetaCyc CPD-21349
CB-25-I (cpd34239): formula C12H20N4O6, charge 0, mass 316.313; SMILES CC(C)[C@H](NC(=O)[C@@H]([NH3+])CNC(=O)[C@@H]1O[C@H]1C(N)=O)C(=O)[O-]; InChIKey HCGFOSJNUODEOH-RULNZFCNSA-N; synonyms N-(R,R)-3-epoxysuccinamoyl-(S)-2,3-diaminopropanoyl-L-valine; Nbeta-(R,R)-epoxysuccinamoyl-(S)-2,3-diaminopropanoyl-L-valine; MetaCyc CPD-18309; reaction: ATP + L-Valine + N-3-(R,R)-epoxysuccinamoyl-(S)-2,3-diaminopropanoate <=> ADP + Phosphate + H+ + CB-25-I (rxn43732)
phosphatidylethanolamine (1-palmitoyl, 2-lactobacilloyl) (cpd34242): formula C40H78NO8P, charge 0, mass 732.032; SMILES CCCCCCCCCCCCCCCC(=O)OC[C@H](COP(=O)([O-])OCC[NH3+])OC(=O)CCCCCCCCCC1CC1CCCCCC; InChIKey ONPGMNQDNUEGRF-QYZZXKJTSA-N; MetaCyc CPD-18372
sulfamate (cpd34243): formula H2NO3S, charge -1, mass 96.081; SMILES NS(=O)(=O)[O-]; InChIKey IIACRCGMVDHOTQ-UHFFFAOYSA-M; MetaCyc CPD-15579
glutathione sulfinamide (cpd34245): formula C10H17N4O7S, charge -1, mass 337.327; SMILES NS(=O)C[C@H](NC(=O)CC[C@H]([NH3+])C(=O)[O-])C(=O)NCC(=O)[O-]; InChIKey BWVLZQPOYZAICL-MCKUKDPPSA-M; synonyms glutathione sulphinamide; sulfinamide GSH(1-); sulfinamide glutathione; MetaCyc CPD-19976; ChEBI 145547; reaction: NADPH + H+ + GSNO => NADP + glutathione sulfinamide (rxn55477)
deacetylravidomycin M (cpd34246): formula C28H32NO8, charge 1, mass 510.563; SMILES COc1cc2c(oc(=O)c3cc(C)cc(OC)c32)c2c([C@@H]3O[C@@H](C)[C@H](O)[C@H]([NH+](C)C)[C@H]3O)ccc(O)c12; InChIKey XMWCTNFIDFLZBU-YIGMCNEPSA-O; MetaCyc CPD-18161
9,10,18-trihydroxystearoyl-CoA (cpd34250): formula C39H66N7O20P3S, charge -4, mass 1077.967; SMILES CC(C)(COP(=O)([O-])OP(=O)([O-])OC[C@H]1O[C@@H](n2cnc3c(N)ncnc32)[C@H](O)[C@@H]1OP(=O)([O-])[O-])[C@@H](O)C(=O)NCCC(=O)NCCSC(=O)CCCCCCCC(O)C(O)CCCCCCCCO; InChIKey NBFTXIOKWVZLKJ-DSQVJIAFSA-J; MetaCyc CPD-17628
acetyl-methanofuran d (cpd34252): formula C51H63N9O24, charge -6, mass 1186.105; SMILES CC(=O)NCc1cc(COc2ccc(CCNC(=O)CC[C@H](NC(=O)CC[C@H](NC(=O)CC[C@H](NC(=O)CC[C@H](NC(=O)CC[C@H](NC(=O)CC[C@H](NC(=O)CC[C@H]([NH3+])C(=O)[O-])C(=O)[O-])C(=O)[O-])C(=O)[O-])C(=O)[O-])C(=O)[O-])C(=O)[O-])cc2)co1; InChIKey MNOMLKGWXWMGMH-PEAOEFARSA-H; MetaCyc CPD-17239
x-HEP-x:x (cpd34253): MetaCyc X-HEP-X:X
a glutathione group (cpd34255): formula C10H16N3O6S, mass 306.313; MetaCyc GSH-Group
ammonium ferric citrate (cpd34256): synonyms ammonium iron(III) citrate; ferric ammonium citrate; iron ammonium citrate; MetaCyc CPD-19639
2,6-dibromo-4-(2,4,6-tribromophenoxy)phenol (cpd34260): formula C12H5Br5O2, charge 0, mass 580.69; SMILES Oc1c(Br)cc(Oc2c(Br)cc(Br)cc2Br)cc1Br; InChIKey WVVITAMDLUEXSZ-UHFFFAOYSA-N; MetaCyc CPD-20587; reaction: O2 + 5 H+ + 2 2,4,6-Tribromophenol + 4 Reduced-ferredoxins <=> 2 H2O + HBr + 4 Oxidized-ferredoxins + 2,6-dibromo-4-(2,4,6-tribromophenoxy)phenol (rxn43272)
lipopolysaccharide core oligosaccharide (E. coli K12 core type) (cpd34261): formula C68H110O65P2, charge -6, mass 2029.525; SMILES O=C([O-])[C@@]1(O[C@@H]2C[C@](O)(C(=O)[O-])O[C@H]([C@H](O)CO)[C@@H]2O[C@H]2O[C@H]([C@@H](O)CO)[C@@H](OP(=O)([O-])[O-])[C@H](O[C@@H]3O[C@H]([C@H](O)CO[C@H]4O[C@H]([C@@H](O)CO)[C@@H](O)[C@H](O)[C@@H]4O)[C@@H](OP(=O)([O-])[O-])[C@H](O[C@@H]4O[C@H](CO[C@@H]5O[C@H](CO)[C@H](O)[C@H](O)[C@H]5O)[C@@H](O)[C@H](O[C@@H]5O[C@H](CO)[C@@H](O)[C@H](O)[C@H]5O[C@@H]5O[C@H](CO[C@H]6OC([C@@H](O)CO)[C@@H](O)[C@H](O)[C@@H]6O)[C@@H](O)[C@H](O)[C@H]5O)[C@H]4O)[C@@H]3O)[C@@H]2O)C[C@@H](O)[C@@H](O)[C@@H]([C@H](O)CO)O1; InChIKey TYIOILMMIYANOW-HVOLBWKXSA-H; MetaCyc CPD-19679
equisetin (cpd34264): formula C22H30NO4, charge -1, mass 373.491; SMILES C/C=C/[C@@H]1C=C[C@@H]2C[C@H](C)CC[C@H]2[C@]1(C)/C([O-])=C1\C(=O)[C@H](CO)N(C)C1=O; InChIKey QNQBPPQLRODXET-HMHJLHGTSA-M; MetaCyc CPD-17992; reaction: S-Adenosyl-L-methionine + N-desmethylequisetin <=> S-Adenosyl-homocysteine + H+ + equisetin (rxn46491)
saframycin Y3 (cpd34265): formula C29H34N5O7, charge 1, mass 564.617; SMILES COC1=C(C)C(=O)C2=C(C1=O)[C@@H]1[C@@H]3CC4=C(C(=O)C(OC)=C(C)C4=O)[C@H](CNC(=O)C(C)[NH3+])N3[C@@H](C#N)[C@H](C2)N1C; InChIKey KLKJKXQSKPPFSJ-NRBTTYPXSA-O; MetaCyc CPD-18039
drimenol diphosphate (cpd34268): formula C15H25O7P2, charge -3, mass 379.306; SMILES CC1=CCC2C(C)(C)CCC[C@]2(C)[C@H]1COP(=O)([O-])OP(=O)([O-])[O-]; InChIKey SSOUWUHBWJPFIP-RMTCENKZSA-K; MetaCyc CPD-20472
(5Z)-icos-5-enoate (cpd34269): formula C20H37O2, charge -1, mass 309.511; SMILES CCCCCCCCCCCCCC/C=C\CCCC(=O)[O-]; InChIKey FPAQLJHSZVFKES-NXVVXOECSA-M; synonyms (5Z)-icosenoate; cis-5-eicosenoate; delta5-eicosenoate; MetaCyc CPD-17310
dimethyl terephthalate (cpd34270): formula C10H10O4, charge 0, mass 194.187; SMILES COC(=O)c1ccc(C(=O)OC)cc1; InChIKey WOZVHXUHUFLZGK-UHFFFAOYSA-N; MetaCyc CPD-19189
thiomarinol G (cpd34271): formula C30H44N2O8S2, charge 0, mass 624.806; SMILES C/C(=C\C(=O)OCCCCCCCC(=O)Nc1c2sscc-2[nH]c1=O)CC1CC(O)C(O)(C/C=C/C(C)C(C)O)CO1; InChIKey FCMYPMGTCIMUMZ-DJKNXTBSSA-N; MetaCyc CPD-17956
benzethonium (cpd34272): formula C27H42NO2, charge 1, mass 412.634; SMILES CC(C)(C)CC(C)(C)c1ccc(OCCOCC[N+](C)(C)Cc2ccccc2)cc1; InChIKey SIYLLGKDQZGJHK-UHFFFAOYSA-N; MetaCyc CPD0-2629
N-8-mercaptooctanoylthreonine phosphate (cpd34273): formula C12H21NO7PS, charge -3, mass 354.334; SMILES C[C@@H](OP(=O)([O-])[O-])[C@H](NC(=O)CCCCCCCS)C(=O)[O-]; InChIKey WKMFNKCCBNAWBN-KOLCDFICSA-K; MetaCyc CPD-19588
13-hydroxydihydromelleolide (cpd34274): formula C23H30O7, charge 0, mass 418.486; SMILES Cc1cc(O)cc(O)c1C(=O)O[C@@H]1C[C@]2(C)[C@H]3CC(C)(C)C[C@@]3(O)C=C(CO)[C@]12O; InChIKey ABFOJGYAILKEJB-MTJRIOAFSA-N; MetaCyc CPD-20199
phosphatidylethanolamine (1-palmitoyl, 2-palmitoleoyl) (cpd34275): formula C37H72NO8P, charge 0, mass 689.951; SMILES CCCCCC/C=C\CCCCCCCC(=O)O[C@H](COC(=O)CCCCCCCCCCCCCCC)COP(=O)([O-])OCC[NH3+]; InChIKey CZOSTDZGCCEZTJ-WMHOIYFHSA-N; synonyms 1-C16:0-2-C16:1(omega-7)-phosphatidylethanolamine zwitterion; 1-hexadecanoyl-2-(9Z)-hexadecenoyl-sn-glycero-3-phosphoethanolamine; 1-hexadecanoyl-2-(9Z)-hexadecenoyl-sn-glycero-3-phosphoethanolamine zwitterion; 1-hexadecanoyl-2-(9Z-hexadecenoyl)-sn-glycero-3-phosphoethanolamine zwitterion; 1-palmitoyl-2-palmitoleoyl-sn-glycero-3-phosphoethanolamine zwitterion; 2-ammonioethyl (2R)-2-[(9Z)-hexadec-9-enoyloxy]-3-(palmitoyloxy)propyl phosphate; 2-ammonioethyl (2R)-3-(hexadecanoyloxy)-2-[(9Z)-hexadec-9-enoyloxy]propyl phosphate; 2-azaniumylethyl (2R)-3-(hexadecanoyloxy)-2-[(9Z)-hexadec-9-enoyloxy]propyl phosphate; MetaCyc CPD-18367; ChEBI 73999; reaction: 16:1-delta9-CoA + 1-16:0-lysoPE <=> CoA + phosphatidylethanolamine (1-palmitoyl, 2-palmitoleoyl) (rxn50650)
W-bis(pyranopterin guanosine dinucleotide) (cpd34276): formula C40H44N20O27P4S4W, charge -4, mass 1672.89; SMILES Nc1nc2c(c(=O)[nH]1)N[C@H]1C3=C([S][W]4(=[O])([S]C5=C([S]4)[C@@H]4Nc6c(nc(N)[nH]c6=O)N[C@@H]4O[C@@H]5COP(=O)([O-])OP(=O)([O-])OC[C@H]4O[C@@H](n5cnc6c(=O)[nH]c(N)nc65)[C@H](O)[C@@H]4O)[S]3)[C@@H](COP(=O)([O-])OP(=O)([O-])OC[C@H]3O[C@@H](n4cnc5c(=O)[nH]c(N)nc54)[C@H](O)[C@@H]3O)O[C@H]1N2; InChIKey ABWAXDBZHRRZAE-HWCCSRDCSA-F; synonyms bis(guanylyl tungstenpterin) cofactor; W-bisPGD; MetaCyc CPD-21374; reaction: 2 GTP + 2 H+ + bis(tungstenpterin) cofactor <=> 2 PPi + W-bis(pyranopterin guanosine dinucleotide) (rxn60246)
3-carboxypropyl disulfide (cpd34277): formula C8H12O4S2, charge -2, mass 236.3; SMILES O=C([O-])CCCSSCCCC(=O)[O-]; InChIKey YYSCJLLOWOUSHH-UHFFFAOYSA-L; synonyms 4,4'-disulfanediyldibutanoate; 4,4'-disulfanediyldibutyrate; 4,4'-disulfanyldibutanoate; 4,4'-dithiodibutanoate; 4,4'-dithiodibutanoic acid; 4,4'-dithiodibutyrate; 4,4'-dithiodibutyric acid; MetaCyc CPD-16588; ChEBI 138359; reaction: NAD + 2 4-mercaptobutanoate <=> NADH + H+ + 3-carboxypropyl disulfide (rxn45518)
parthenolide-glutathione (cpd34278): formula C25H36N3O9S, charge -1, mass 554.634; SMILES C/C1=C/CC[C@@]2(C)O[C@@H]2[C@H]2OC(=O)C(CSC[C@H](NC(=O)CC[C@H]([NH3+])C(=O)[O-])C(=O)NCC(=O)[O-])[C@@H]2CC1; InChIKey YKYHEDUXLYUAPM-IIUXFXDLSA-M; MetaCyc CPD-16772
GDP-2-acetamido-2-deoxy-beta-mannuronate (cpd34279): formula C18H23N6O17P2, charge -3, mass 657.357; SMILES CC(=O)N[C@@H]1[C@@H](OP(=O)([O-])OP(=O)([O-])OC[C@H]2O[C@@H](n3cnc4c(=O)[nH]c(N)nc43)[C@H](O)[C@@H]2O)O[C@H](C(=O)[O-])[C@@H](O)[C@@H]1O; InChIKey OLMHNEGKPIVXKZ-LFYUWAPISA-K; synonyms GDP-ManNAcA; MetaCyc CPD-17863; reaction: GDP-2-acetamido-2-deoxy-beta-mannuronate + 2,3-diacetamido-2,3-dideoxy-beta-D-uronateglucosyl-(1->3)-N-acetyl-alpha-D-glucosaminyl-(C55 omega-saturated dolichyl phosphate) <=> GDP + H+ + 2-acetamido-2-deoxy-beta-uronatemannosyl-(beta1->4)-2,3-diacetamido-2,3-dideoxy-beta-D-uronateglucosyl-(1->3)-N-acetyl-alpha-D-glucosaminyl-(C55 omega-saturated dolichyl phosphate) (rxn45675)
6'-dechloroarnamial (cpd34280): formula C24H30O5, charge 0, mass 398.498; SMILES COc1cc(C)c(C(=O)O[C@@H]2C[C@@]3(C)C2=C(C=O)C[C@@H]2CC(C)(C)C[C@@H]23)c(O)c1; InChIKey HWLRIFRIRNSGBG-FYZPGWFASA-N; MetaCyc CPD-20186
myricetin 3-O-gentiobioside (cpd34281): formula C27H29O18, charge -1, mass 642.523; SMILES O=c1c(O[C@@H]2O[C@H](CO[C@@H]3O[C@H](CO)[C@@H](O)[C@H](O)[C@H]3O)[C@@H](O)[C@H](O)[C@H]2O)c(-c2cc(O)c(O)c(O)c2)oc2cc([O-])cc(O)c12; InChIKey HUHZBMAVCTZCMX-IWUZQBPLSA-M; MetaCyc CPD-14844; reaction: UDP-glucose + myricetin 3-O-beta-D-glucoside <=> UDP + H+ + myricetin 3-O-gentiobioside (rxn45291)